Virtual Cell model, repository smgroves/VCell_Analysis: 006_04_26 CPC_metacentric_transition_MCF10A_chr19_PMP1_preboundSGO1_CPC

cloned from '006_04_26 CPC_metacentric_relaxed_MCF10A_chr19_PMP1' owned by user aca9pw
cloned from '01_06_26 CPC_metacentric_relaxed_MCF10A_chr19_PMP1_CPCactive_newKcat' owned by user smgroves
cloned from '01_03_26 CPC_metacentric_relaxed_MCF10A_chr19_PMP1_CPCactive' owned by user aca9pw
cloned from '06_21_25 CPC_metacentric_relaxed_model' owned by user 234.rosee
cloned from '02_24_25 CPC_metacentric_relaxed_model' owned by user aca9pw
cloned from '10_16_23_CPC_relaxed_RefModel_128x64' owned by user smgroves
cloned from '08_21_23_CPC_relaxed_RefModel_Mps1_phos_Plk1a transactiv' owned by user aca9pw
cloned from 'sam_07_31_23_CPC_model_relaxed_IX_hdiffusion_LineGeometry_.01um' owned by user sampresman
cloned from '07_31_23_CPC_model_relaxed_IX_hdiffusion_LineGeometry_.02um_dslow' owned by user aca9pw
cloned from 'sam_07_17_23_CPC_model_relaxed_IX_hdiffusion_LineGeometry_.02um' owned by user sampresman
cloned from '06_14_23_CPC_model_relaxed_IX_kpps' owned by user aca9pw


Species
- HASPINi: initial vcField('_006_04_26_PMP1_relaxed_preboundSGO1_CPC', 'HASPINi', t_transition, 'Volume')
- HASPINa: initial vcField('_006_04_26_PMP1_relaxed_preboundSGO1_CPC', 'HASPINa', t_transition, 'Volume')
- PLK1a: initial vcField('_006_04_26_PMP1_relaxed_preboundSGO1_CPC', 'PLK1a', t_transition, 'Volume')
- H3: initial vcField('_006_04_26_PMP1_relaxed_preboundSGO1_CPC', 'H3', t_transition, 'Volume')
- pH3: initial vcField('_006_04_26_PMP1_relaxed_preboundSGO1_CPC', 'pH3', t_transition, 'Volume')
- pKNL1: initial vcField('_006_04_26_PMP1_relaxed_preboundSGO1_CPC', 'pKNL1', t_transition, 'Volume')
- BUB1a: initial vcField('_006_04_26_PMP1_relaxed_preboundSGO1_CPC', 'BUB1a', t_transition, 'Volume')
- H2A: initial vcField('_006_04_26_PMP1_relaxed_preboundSGO1_CPC', 'H2A', t_transition, 'Volume')
- pH2A: initial vcField('_006_04_26_PMP1_relaxed_preboundSGO1_CPC', 'pH2A', t_transition, 'Volume')
- SGO1: initial vcField('_006_04_26_PMP1_relaxed_preboundSGO1_CPC', 'SGO1', t_transition, 'Volume')
- pH2A_SGO1: initial vcField('_006_04_26_PMP1_relaxed_preboundSGO1_CPC', 'pH2A_SGO1', t_transition, 'Volume')
- CPCi: initial vcField('_006_04_26_PMP1_relaxed_preboundSGO1_CPC', 'CPCi', t_transition, 'Volume')
- pH3_CPCi: initial vcField('_006_04_26_PMP1_relaxed_preboundSGO1_CPC', 'pH3_CPCi', t_transition, 'Volume')
- pH2A_SGO1_CPCi: initial vcField('_006_04_26_PMP1_relaxed_preboundSGO1_CPC', 'pH2A_SGO1_CPCi', t_transition, 'Volume')
- CPCa: initial vcField('_006_04_26_PMP1_relaxed_preboundSGO1_CPC', 'CPCa', t_transition, 'Volume')
- pH3_CPCa: initial vcField('_006_04_26_PMP1_relaxed_preboundSGO1_CPC', 'pH3_CPCa', t_transition, 'Volume')
- pH2A_SGO1_CPCa: initial vcField('_006_04_26_PMP1_relaxed_preboundSGO1_CPC', 'pH2A_SGO1_CPCa', t_transition, 'Volume')
- PLK1i: initial vcField('_006_04_26_PMP1_relaxed_preboundSGO1_CPC', 'PLK1i', t_transition, 'Volume')
- TTKi: initial vcField('_006_04_26_PMP1_relaxed_preboundSGO1_CPC', 'TTKi', t_transition, 'Volume')
- pTTKi: initial vcField('_006_04_26_PMP1_relaxed_preboundSGO1_CPC', 'pTTKi', t_transition, 'Volume')
- TTKa: initial vcField('_006_04_26_PMP1_relaxed_preboundSGO1_CPC', 'TTKa', t_transition, 'Volume')
- pTTKa: initial vcField('_006_04_26_PMP1_relaxed_preboundSGO1_CPC', 'pTTKa', t_transition, 'Volume')
- NDC80: initial vcField('_006_04_26_PMP1_relaxed_preboundSGO1_CPC', 'NDC80', t_transition, 'Volume')
- pNDC80: initial vcField('_006_04_26_PMP1_relaxed_preboundSGO1_CPC', 'pNDC80', t_transition, 'Volume')
- NDC80_TTKi: initial vcField('_006_04_26_PMP1_relaxed_preboundSGO1_CPC', 'NDC80_TTKi', t_transition, 'Volume')
- NDC80_pTTKi: initial vcField('_006_04_26_PMP1_relaxed_preboundSGO1_CPC', 'NDC80_pTTKi', t_transition, 'Volume')
- pNDC80_TTKi: initial vcField('_006_04_26_PMP1_relaxed_preboundSGO1_CPC', 'pNDC80_TTKi', t_transition, 'Volume')
- pNDC80_pTTKi: initial vcField('_006_04_26_PMP1_relaxed_preboundSGO1_CPC', 'pNDC80_pTTKi', t_transition, 'Volume')
- NDC80_TTKa: initial vcField('_006_04_26_PMP1_relaxed_preboundSGO1_CPC', 'NDC80_TTKa', t_transition, 'Volume')
- NDC80_pTTKa: initial vcField('_006_04_26_PMP1_relaxed_preboundSGO1_CPC', 'NDC80_pTTKa', t_transition, 'Volume')
- pNDC80_TTKa: initial vcField('_006_04_26_PMP1_relaxed_preboundSGO1_CPC', 'pNDC80_TTKa', t_transition, 'Volume')
- pNDC80_pTTKa: initial vcField('_006_04_26_PMP1_relaxed_preboundSGO1_CPC', 'pNDC80_pTTKa', t_transition, 'Volume')
- KNL1: initial vcField('_006_04_26_PMP1_relaxed_preboundSGO1_CPC', 'KNL1', t_transition, 'Volume')
- SGO1_CPCi: initial vcField('_006_04_26_PMP1_relaxed_preboundSGO1_CPC', 'SGO1_CPCi', t_transition, 'Volume')
- SGO1_CPCa: initial vcField('_006_04_26_PMP1_relaxed_preboundSGO1_CPC', 'SGO1_CPCa', t_transition, 'Volume')
- H3_CPCi: initial vcField('_006_04_26_PMP1_relaxed_preboundSGO1_CPC', 'H3_CPCi', t_transition, 'Volume')
- H3_CPCa: initial vcField('_006_04_26_PMP1_relaxed_preboundSGO1_CPC', 'H3_CPCa', t_transition, 'Volume')
- I: initial vcField('_006_04_26_PMP1_relaxed_preboundSGO1_CPC', 'I', t_transition, 'Volume')
- H3S10rep: initial vcField('_006_04_26_PMP1_relaxed_preboundSGO1_CPC', 'H3S10rep', t_transition, 'Volume')
- pH3S10rep: initial vcField('_006_04_26_PMP1_relaxed_preboundSGO1_CPC', 'pH3S10rep', t_transition, 'Volume')
- pKNL1_bub1a: initial vcField('_006_04_26_PMP1_relaxed_preboundSGO1_CPC', 'pKNL1_bub1a', t_transition, 'Volume')
- BUB1a_pknl1: initial vcField('_006_04_26_PMP1_relaxed_preboundSGO1_CPC', 'BUB1a_pknl1', t_transition, 'Volume')

Reactions
1. HASPIN_activation_PLK1a: HASPINi => HASPINa
   modifier: PLK1a
   rate = ((Vmax * HASPINi) / (Km + HASPINi))
   with Km = KmPLK1 uM, Vmax = (kcatPLK1 * PLK1a) uM.s-1
   in chr
2. HASPIN_deactivation: HASPINa => HASPINi
   rate = ((Kf * HASPINa) - (Kr * HASPINi))
   with Kf = kpp s-1, Kr = 0 s-1
   in chr
3. H3_phos_HASPINa: H3 <=> pH3
   modifier: HASPINa
   rate = ((Vmax * H3) / (Km + H3))
   with Km = KmH3 uM, Vmax = (kcat * HASPINa) uM.s-1, kcat = kcatH3 s-1, KmH3 = 2.391 uM
   in chr
4. pH3_dephos: pH3 => H3
   rate = ((Kf * pH3) - (Kr * H3))
   with Kf = kpp s-1, Kr = 0 s-1
   in chr
5. pKNL1_BUB1a_binding: pKNL1 + BUB1a => pKNL1_bub1a + BUB1a_pknl1
   rate = (((Kf * pKNL1) * BUB1a) - ((Kr * pKNL1_bub1a) * BUB1a_pknl1))
   with Kf = kbind s-1.uM-1, Kr = 0 s-1.uM-1
   in chr
6. H2A_phos_BUB1a: H2A <=> pH2A
   modifiers: I, BUB1a
   rate = ((Vmax * H2A) / (Km_app + H2A))
   with Km_app = (KmH2AH3 * (1.0 + (I / KiacH2A))) uM, Vmax = (kcatH2AH3 * BUB1a) uM.s-1
   in chr
7. pH2A_dephos: pH2A => H2A
   rate = ((Kf * pH2A) - (Kr * H2A))
   with Kf = kpp s-1, Kr = 0 s-1
   in chr
8. BUB1a:pknl1_unbinding: BUB1a_pknl1 => BUB1a
   rate = ((Kf * BUB1a_pknl1) - (Kr * BUB1a))
   with Kf = (kbind * Kd) s-1, Kr = 0 s-1, Kd = 0.2 uM
   in chr
9. pH2A_SGO1_binding: pH2A + SGO1 <=> pH2A_SGO1
   rate = (((Kf * pH2A) * SGO1) - (Kr * pH2A_SGO1))
   with Kf = kbind s-1.uM-1, Kr = (Kf * KdpH2ASgo1) s-1
   in chr
10. pH3_CPCi_binding: CPCi + pH3 <=> pH3_CPCi
   rate = (((Kf * CPCi) * pH3) - (Kr * pH3_CPCi))
   with Kf = kbind s-1.uM-1, Kr = (Kf * KdpH3) s-1
   in chr
11. pH2A:SGO1_CPCi_binding: CPCi + pH2A_SGO1 <=> pH2A_SGO1_CPCi
   rate = (((Kf * CPCi) * pH2A_SGO1) - (Kr * pH2A_SGO1_CPCi))
   with Kf = kbind s-1.uM-1, Kr = (Kf * KdSgo1) s-1
   in chr
12. CPC_cis_activation: CPCi <=> CPCa
   rate = ((Kf * CPCi) - (Kr * CPCa))
   with Kf = kcisCPC s-1, Kr = kppCPC s-1
   in chr
13. pH3:CPC_cis_activation: pH3_CPCi <=> pH3_CPCa
   rate = ((Kf * pH3_CPCi) - (Kr * pH3_CPCa))
   with Kf = kcisCPC s-1, Kr = kppCPC s-1
   in chr
14. pH2A:SGO1:CPC_cis_activation: pH2A_SGO1_CPCi <=> pH2A_SGO1_CPCa
   rate = ((Kf * pH2A_SGO1_CPCi) - (Kr * pH2A_SGO1_CPCa))
   with Kf = kcisCPC s-1, Kr = kppCPC s-1
   in chr
15. CPC_trans_activation_panCPCa: CPCi <=> CPCa
   modifiers: H3_CPCa, pH3_CPCa, SGO1_CPCa, pH2A_SGO1_CPCa
   rate = ((Vmax * CPCi) / (Km + CPCi))
   with Km = KmCPC uM, Vmax = (kcatCPC * (CPCa + H3_CPCa + pH3_CPCa + SGO1_CPCa + pH2A_SGO1_CPCa)) uM.s-1
   in chr
16. pH3:CPC_trans_activation_panCPCa: pH3_CPCi <=> pH3_CPCa
   modifiers: CPCa, H3_CPCa, SGO1_CPCa, pH2A_SGO1_CPCa
   rate = ((Vmax * pH3_CPCi) / (Km + pH3_CPCi))
   with Km = KmCPC uM, Vmax = (kcatCPC * (CPCa + H3_CPCa + pH3_CPCa + SGO1_CPCa + pH2A_SGO1_CPCa)) uM.s-1
   in chr
17. pH2A:SGO1:CPC_trans_activation_panCPCa: pH2A_SGO1_CPCi <=> pH2A_SGO1_CPCa
   modifiers: CPCa, H3_CPCa, pH3_CPCa, SGO1_CPCa
   rate = ((Vmax * pH2A_SGO1_CPCi) / (Km + pH2A_SGO1_CPCi))
   with Km = KmCPC uM, Vmax = (kcatCPC * (CPCa + H3_CPCa + pH3_CPCa + SGO1_CPCa + pH2A_SGO1_CPCa)) uM.s-1
   in chr
18. pH3_CPCa_binding: CPCa + pH3 <=> pH3_CPCa
   rate = (((Kf * CPCa) * pH3) - (Kr * pH3_CPCa))
   with Kf = kbind s-1.uM-1, Kr = (Kf * KdpH3) s-1
   in chr
19. pH2A:SGO1_CPCa_binding: pH2A_SGO1 + CPCa <=> pH2A_SGO1_CPCa
   rate = (((Kf * pH2A_SGO1) * CPCa) - (Kr * pH2A_SGO1_CPCa))
   with Kf = kbind s-1.uM-1, Kr = (Kf * KdSgo1) s-1
   in chr
20. PLK1_activation_panCPCa: PLK1i <=> PLK1a
   modifiers: CPCa, H3_CPCa, pH3_CPCa, SGO1_CPCa, pH2A_SGO1_CPCa
   rate = ((Vmax * PLK1i) / (Km + PLK1i))
   with Km = KmCPCsub uM, Vmax = (kcatCPCsub * (CPCa + H3_CPCa + pH3_CPCa + SGO1_CPCa + pH2A_SGO1_CPCa)) uM.s-1
   in chr
21. PLK1_deactivation: PLK1a => PLK1i
   rate = ((Kf * PLK1a) - (Kr * PLK1i))
   with Kf = kpp s-1, Kr = 0 s-1
   in chr
22. TTKi_phos_panCPCa: TTKi <=> pTTKi
   modifiers: CPCa, H3_CPCa, pH3_CPCa, SGO1_CPCa, pH2A_SGO1_CPCa
   rate = ((Vmax * TTKi) / (Km + TTKi))
   with Km = KmCPCsub uM, Vmax = (kcatCPCsub * (CPCa + H3_CPCa + pH3_CPCa + SGO1_CPCa + pH2A_SGO1_CPCa)) uM.s-1
   in chr
23. pTTKi_dephos: pTTKi => TTKi
   rate = ((Kf * pTTKi) - (Kr * TTKi))
   with Kf = kpp s-1, Kr = 0 s-1
   in chr
24. TTKa_phos_panCPCa: TTKa <=> pTTKa
   modifiers: CPCa, H3_CPCa, pH3_CPCa, SGO1_CPCa, pH2A_SGO1_CPCa
   rate = ((Vmax * TTKa) / (Km + TTKa))
   with Km = KmCPCsub uM, Vmax = (kcatCPCsub * (CPCa + H3_CPCa + pH3_CPCa + SGO1_CPCa + pH2A_SGO1_CPCa)) uM.s-1
   in chr
25. pTTKa_dephos: pTTKa => TTKa
   rate = ((Kf * pTTKa) - (Kr * TTKa))
   with Kf = kpp s-1, Kr = 0 s-1
   in chr
26. NDC80_phos_panCPCa: NDC80 <=> pNDC80
   modifiers: CPCa, H3_CPCa, pH3_CPCa, SGO1_CPCa, pH2A_SGO1_CPCa
   rate = ((Vmax * NDC80) / (Km + NDC80))
   with Km = KmCPCsub uM, Vmax = (kcatCPCsub * (CPCa + H3_CPCa + pH3_CPCa + SGO1_CPCa + pH2A_SGO1_CPCa)) uM.s-1
   in chr
27. pNDC80_dephos: pNDC80 => NDC80
   rate = ((Kf * pNDC80) - (Kr * NDC80))
   with Kf = kppKT s-1, Kr = 0 s-1
   in chr
28. NDC80_TTKi_binding: NDC80 + TTKi <=> NDC80_TTKi
   rate = (((Kf * NDC80) * TTKi) - (Kr * NDC80_TTKi))
   with Kf = kbind s-1.uM-1, Kr = (Kf * KdNDC80TTK) s-1
   in chr
29. NDC80_pTTKi_binding: NDC80 + pTTKi <=> NDC80_pTTKi
   rate = (((Kf * NDC80) * pTTKi) - (Kr * NDC80_pTTKi))
   with Kf = kbind s-1.uM-1, Kr = (Kf * KdNDC80pTTK) s-1
   in chr
30. pNDC80_TTKi_binding: TTKi + pNDC80 <=> pNDC80_TTKi
   rate = (((Kf * TTKi) * pNDC80) - (Kr * pNDC80_TTKi))
   with Kf = kbind s-1.uM-1, Kr = (Kf * KdNDC80TTK * phiNdc80) s-1
   in chr
31. pNDC80_pTTKi_binding: pNDC80 + pTTKi <=> pNDC80_pTTKi
   rate = (((Kf * pNDC80) * pTTKi) - (Kr * pNDC80_pTTKi))
   with Kf = kbind s-1.uM-1, Kr = (Kf * KdNDC80pTTK * phiNdc80) s-1
   in chr
32. NDC80_TTKa_binding: NDC80 + TTKa <=> NDC80_TTKa
   rate = (((Kf * NDC80) * TTKa) - (Kr * NDC80_TTKa))
   with Kf = kbind s-1.uM-1, Kr = (Kf * KdNDC80TTK) s-1
   in chr
33. NDC80_pTTKa_binding: NDC80 + pTTKa <=> NDC80_pTTKa
   rate = (((Kf * NDC80) * pTTKa) - (Kr * NDC80_pTTKa))
   with Kf = kbind s-1.uM-1, Kr = (Kf * KdNDC80pTTK) s-1
   in chr
34. pNDC80_TTKa_binding: pNDC80 + TTKa <=> pNDC80_TTKa
   rate = (((Kf * pNDC80) * TTKa) - (Kr * pNDC80_TTKa))
   with Kf = kbind s-1.uM-1, Kr = (Kf * KdNDC80TTK * phiNdc80) s-1
   in chr
35. pNDC80_pTTKa_binding: pNDC80 + pTTKa <=> pNDC80_pTTKa
   rate = (((Kf * pNDC80) * pTTKa) - (Kr * pNDC80_pTTKa))
   with Kf = kbind s-1.uM-1, Kr = (Kf * KdNDC80pTTK * phiNdc80) s-1
   in chr
36. NDC80:TTK_cis_activation: NDC80_TTKi <=> NDC80_TTKa
   rate = ((Kf * NDC80_TTKi) - (Kr * NDC80_TTKa))
   with Kf = kcisTTK s-1, Kr = kppKT s-1
   in chr
37. pNDC80:TTK_cis_activation: pNDC80_TTKi <=> pNDC80_TTKa
   rate = ((Kf * pNDC80_TTKi) - (Kr * pNDC80_TTKa))
   with Kf = kcisTTK s-1, Kr = kppKT s-1
   in chr
38. NDC80:pTTK_cis_activation: pNDC80_pTTKi <=> pNDC80_pTTKa
   rate = ((Kf * pNDC80_pTTKi) - (Kr * pNDC80_pTTKa))
   with Kf = kcisTTK s-1, Kr = kppKT s-1
   in chr
39. pNDC80:pTTK_cis_activation: pNDC80_pTTKi <=> pNDC80_pTTKa
   rate = ((Kf * pNDC80_pTTKi) - (Kr * pNDC80_pTTKa))
   with Kf = kcisTTK s-1, Kr = kppKT s-1
   in chr
40. NDC80:TTK_trans_activation: NDC80_TTKi <=> NDC80_TTKa
   modifiers: TTKa, pTTKa, NDC80_pTTKa, pNDC80_TTKa, pNDC80_pTTKa
   rate = ((Vmax * NDC80_TTKi) / (Km + NDC80_TTKi))
   with Km = KmTTK uM, Vmax = (kcatTTK * (TTKa + pTTKa + NDC80_TTKa + NDC80_pTTKa + pNDC80_TTKa + pNDC80_pTTKa)) uM.s-1
   in chr
41. pNDC80:TTK_trans_activation: pNDC80_TTKi <=> pNDC80_TTKa
   modifiers: TTKa, pTTKa, NDC80_TTKa, NDC80_pTTKa, pNDC80_pTTKa
   rate = ((Vmax * pNDC80_TTKi) / (Km + pNDC80_TTKi))
   with Km = KmTTK uM, Vmax = (kcatTTK * (TTKa + pTTKa + NDC80_TTKa + NDC80_pTTKa + pNDC80_TTKa + pNDC80_pTTKa)) uM.s-1
   in chr
42. NDC80:pTTK_trans_activation: NDC80_pTTKi <=> NDC80_pTTKa
   modifiers: TTKa, pTTKa, NDC80_TTKa, pNDC80_TTKa, pNDC80_pTTKa
   rate = ((Vmax * NDC80_pTTKi) / (Km + NDC80_pTTKi))
   with Km = KmTTK uM, Vmax = (kcatTTK * (TTKa + pTTKa + NDC80_TTKa + NDC80_pTTKa + pNDC80_TTKa + pNDC80_pTTKa)) uM.s-1
   in chr
43. pNDC80:pTTK_trans_activation: pNDC80_pTTKi <=> pNDC80_pTTKa
   modifiers: TTKa, pTTKa, NDC80_TTKa, NDC80_pTTKa, pNDC80_TTKa
   rate = ((Vmax * pNDC80_pTTKi) / (Km + pNDC80_pTTKi))
   with Km = KmTTK uM, Vmax = (kcatTTK * (TTKa + pTTKa + NDC80_TTKa + NDC80_pTTKa + pNDC80_TTKa + pNDC80_pTTKa)) uM.s-1
   in chr
44. KNL1_phos_panTTK: KNL1 <=> pKNL1
   modifiers: TTKa, pTTKa, NDC80_TTKa, NDC80_pTTKa, pNDC80_TTKa, pNDC80_pTTKa
   rate = ((Vmax * KNL1) / (Km + KNL1))
   with Km = kmTTKsub uM, Vmax = (kcatTTKsub * (TTKa + pTTKa + NDC80_TTKa + NDC80_pTTKa + pNDC80_TTKa + pNDC80_pTTKa)) uM.s-1
   in chr
45. pKNL1_dephos: pKNL1 => KNL1
   rate = ((Kf * pKNL1) - (Kr * KNL1))
   with Kf = kppKT s-1, Kr = 0 s-1
   in chr
46. TTK_cis_activation: TTKi <=> TTKa
   rate = ((Kf * TTKi) - (Kr * TTKa))
   with Kf = kcisTTK s-1, Kr = kpp s-1
   in chr
47. pTTK_cis_activation: pTTKi <=> pTTKa
   rate = ((Kf * pTTKi) - (Kr * pTTKa))
   with Kf = kcisTTK s-1, Kr = kpp s-1
   in chr
48. TTKi_phos_PLK1a: TTKi <=> pTTKi
   modifier: PLK1a
   rate = ((Vmax * TTKi) / (Km + TTKi))
   with Km = KmPLK1 uM, Vmax = (kcatPLK1 * PLK1a) uM.s-1
   in chr
49. TTKa_phos_PLK1a: TTKa <=> pTTKa
   modifier: PLK1a
   rate = ((Vmax * TTKa) / (Km + TTKa))
   with Km = KmPLK1 uM, Vmax = (kcatPLK1 * PLK1a) uM.s-1
   in chr
50. TTK_trans_activation: TTKi <=> TTKa
   modifiers: pTTKa, NDC80_TTKa, NDC80_pTTKa, pNDC80_TTKa, pNDC80_pTTKa
   rate = ((Vmax * TTKi) / (Km + TTKi))
   with Km = KmTTK uM, Vmax = (kcatTTK * (TTKa + pTTKa + NDC80_TTKa + NDC80_pTTKa + pNDC80_TTKa + pNDC80_pTTKa)) uM.s-1
   in chr
51. pTTK_trans_activation: pTTKi <=> pTTKa
   modifiers: TTKa, NDC80_TTKa, NDC80_pTTKa, pNDC80_TTKa, pNDC80_pTTKa
   rate = ((Vmax * pTTKi) / (Km + pTTKi))
   with Km = KmTTK uM, Vmax = (kcatTTK * (TTKa + pTTKa + NDC80_TTKa + NDC80_pTTKa + pNDC80_TTKa + pNDC80_pTTKa)) uM.s-1
   in chr
52. KNL1_phos_PLK1a: KNL1 <=> pKNL1
   modifier: PLK1a
   rate = ((Vmax * KNL1) / (Km + KNL1))
   with Km = KmPLK1 uM, Vmax = (kcatPLK1 * PLK1a) uM.s-1
   in chr
53. HASPIN_activation_panCPCa: HASPINi <=> HASPINa
   modifiers: CPCa, H3_CPCa, pH3_CPCa, SGO1_CPCa, pH2A_SGO1_CPCa
   rate = ((Vmax * HASPINi) / (Km + HASPINi))
   with Km = KmCPCsub uM, Vmax = (kcatCPCsub * (CPCa + H3_CPCa + pH3_CPCa + SGO1_CPCa + pH2A_SGO1_CPCa)) uM.s-1
   in chr
54. SGO1_CPCi_binding: SGO1 + CPCi <=> SGO1_CPCi
   rate = (((Kf * SGO1) * CPCi) - (Kr * SGO1_CPCi))
   with Kf = kbind s-1.uM-1, Kr = (Kf * KdSgo1) s-1
   in chr
55. SGO1:CPCi_pH2A_binding: SGO1_CPCi + pH2A <=> pH2A_SGO1_CPCi
   rate = (((Kf * SGO1_CPCi) * pH2A) - (Kr * pH2A_SGO1_CPCi))
   with Kf = kbind s-1.uM-1, Kr = (Kf * KdpH2ASgo1) s-1
   in chr
56. SGO1_CPCa_binding: SGO1 + CPCa <=> SGO1_CPCa
   rate = (((Kf * SGO1) * CPCa) - (Kr * SGO1_CPCa))
   with Kf = kbind s-1.uM-1, Kr = (Kf * KdSgo1) s-1
   in chr
57. SGO1:CPCa_pH2A_binding: SGO1_CPCa + pH2A <=> pH2A_SGO1_CPCa
   rate = (((Kf * SGO1_CPCa) * pH2A) - (Kr * pH2A_SGO1_CPCa))
   with Kf = kbind s-1.uM-1, Kr = (Kf * KdpH2ASgo1) s-1
   in chr
58. SGO1:CPC_cis_activation: SGO1_CPCi <=> SGO1_CPCa
   rate = ((Kf * SGO1_CPCi) - (Kr * SGO1_CPCa))
   with Kf = kcisCPC s-1, Kr = kppCPC s-1
   in chr
59. SGO1:CPC_trans_activation_panCPCa: SGO1_CPCi <=> SGO1_CPCa
   modifiers: CPCa, H3_CPCa, pH3_CPCa, pH2A_SGO1_CPCa
   rate = ((Vmax * SGO1_CPCi) / (Km + SGO1_CPCi))
   with Km = KmCPC uM, Vmax = (kcatCPC * (CPCa + H3_CPCa + pH3_CPCa + SGO1_CPCa + pH2A_SGO1_CPCa)) uM.s-1
   in chr
60. H3_CPCi_binding: H3 + CPCi <=> H3_CPCi
   rate = (((Kf * H3) * CPCi) - (Kr * H3_CPCi))
   with Kf = kbind s-1.uM-1, Kr = (Kf * KdH3) s-1
   in chr
61. H3:CPC_cis_activation: H3_CPCi <=> H3_CPCa
   rate = ((Kf * H3_CPCi) - (Kr * H3_CPCa))
   with Kf = kcisCPC s-1, Kr = kppCPC s-1
   in chr
62. H3:CPC_trans_activation_panCPCa: H3_CPCi <=> H3_CPCa
   modifiers: CPCa, pH3_CPCa, SGO1_CPCa, pH2A_SGO1_CPCa
   rate = ((Vmax * H3_CPCi) / (Km + H3_CPCi))
   with Km = KmCPC uM, Vmax = (kcatCPC * (CPCa + H3_CPCa + pH3_CPCa + SGO1_CPCa + pH2A_SGO1_CPCa)) uM.s-1
   in chr
63. H3_CPCa_binding: H3 + CPCa <=> H3_CPCa
   rate = (((Kf * H3) * CPCa) - (Kr * H3_CPCa))
   with Kf = kbind s-1.uM-1, Kr = (Kf * KdH3) s-1
   in chr
64. NDC80:TTKi_phos_panCPCa: NDC80_TTKi <=> pNDC80_TTKi
   modifiers: CPCa, H3_CPCa, pH3_CPCa, SGO1_CPCa, pH2A_SGO1_CPCa
   rate = ((Vmax * NDC80_TTKi) / (Km + NDC80_TTKi))
   with Km = KmCPCsub uM, Vmax = (kcatCPCsub * (CPCa + H3_CPCa + pH3_CPCa + SGO1_CPCa + pH2A_SGO1_CPCa)) uM.s-1
   in chr
65. NDC80:pTTKi_phos_panCPCa: NDC80_pTTKi <=> pNDC80_pTTKi
   modifiers: CPCa, H3_CPCa, pH3_CPCa, SGO1_CPCa, pH2A_SGO1_CPCa
   rate = ((Vmax * NDC80_pTTKi) / (Km + NDC80_pTTKi))
   with Km = KmCPCsub uM, Vmax = (kcatCPCsub * (CPCa + H3_CPCa + pH3_CPCa + SGO1_CPCa + pH2A_SGO1_CPCa)) uM.s-1
   in chr
66. NDC80:pTTKa_phos_panCPCa: NDC80_pTTKa <=> pNDC80_pTTKa
   modifiers: CPCa, H3_CPCa, pH3_CPCa, SGO1_CPCa, pH2A_SGO1_CPCa
   rate = ((Vmax * NDC80_pTTKa) / (Km + NDC80_pTTKa))
   with Km = KmCPCsub uM, Vmax = (kcatCPCsub * (CPCa + H3_CPCa + pH3_CPCa + SGO1_CPCa + pH2A_SGO1_CPCa)) uM.s-1
   in chr
67. pNDC80:TTKi_dephos: pNDC80_TTKi => NDC80_TTKi
   rate = ((Kf * pNDC80_TTKi) - (Kr * NDC80_TTKi))
   with Kf = kppKT s-1, Kr = 0 s-1
   in chr
68. NDC80:TTKi_phosalt_panCPCa: NDC80_TTKi <=> NDC80_pTTKi
   modifiers: CPCa, H3_CPCa, pH3_CPCa, SGO1_CPCa, pH2A_SGO1_CPCa
   rate = ((Vmax * NDC80_TTKi) / (Km + NDC80_TTKi))
   with Km = KmCPCsub uM, Vmax = (kcatCPCsub * (CPCa + H3_CPCa + pH3_CPCa + SGO1_CPCa + pH2A_SGO1_CPCa)) uM.s-1
   in chr
69. NDC80:pTTKi_dephos: NDC80_pTTKi => NDC80_TTKi
   rate = ((Kf * NDC80_pTTKi) - (Kr * NDC80_TTKi))
   with Kf = kppKT s-1, Kr = 0 s-1
   in chr
70. NDC80:TTKi_phos_PLK1a: NDC80_TTKi <=> NDC80_pTTKi
   modifier: PLK1a
   rate = ((Vmax * NDC80_TTKi) / (Km + NDC80_TTKi))
   with Km = KmPLK1 uM, Vmax = (kcatPLK1 * PLK1a) uM.s-1
   in chr
71. pNDC80:pTTKi_dephos: pNDC80_pTTKi => NDC80_pTTKi
   rate = ((Kf * pNDC80_pTTKi) - (Kr * NDC80_pTTKi))
   with Kf = kppKT s-1, Kr = 0 s-1
   in chr
72. pNDC80:pTTKi_dephosalt: pNDC80_pTTKi => pNDC80_TTKi
   rate = ((Kf * pNDC80_pTTKi) - (Kr * pNDC80_TTKi))
   with Kf = kppKT s-1, Kr = 0 s-1
   in chr
73. pNDC80:TTKa_dephos: pNDC80_TTKa => NDC80_TTKa
   rate = ((Kf * pNDC80_TTKa) - (Kr * NDC80_TTKa))
   with Kf = kppKT s-1, Kr = 0 s-1
   in chr
74. NDC80:TTKa_phosalt_panCPCa: NDC80_TTKa <=> NDC80_pTTKa
   modifiers: CPCa, H3_CPCa, pH3_CPCa, SGO1_CPCa, pH2A_SGO1_CPCa
   rate = ((Vmax * NDC80_TTKa) / (Km + NDC80_TTKa))
   with Km = KmCPCsub uM, Vmax = (kcatCPCsub * (CPCa + H3_CPCa + pH3_CPCa + SGO1_CPCa + pH2A_SGO1_CPCa)) uM.s-1
   in chr
75. NDC80:pTTKa_dephos: NDC80_pTTKa => NDC80_TTKa
   rate = ((Kf * NDC80_pTTKa) - (Kr * NDC80_TTKa))
   with Kf = kppKT s-1, Kr = 0 s-1
   in chr
76. NDC80:TTKa_phos_PLK1a: NDC80_TTKa <=> NDC80_pTTKa
   modifier: PLK1a
   rate = ((Vmax * NDC80_TTKa) / (Km + NDC80_TTKa))
   with Km = KmPLK1 uM, Vmax = (kcatPLK1 * PLK1a) uM.s-1
   in chr
77. pNDC80:pTTKa_dephos: pNDC80_pTTKa => NDC80_pTTKa
   rate = ((Kf * pNDC80_pTTKa) - (Kr * NDC80_pTTKa))
   with Kf = kppKT s-1, Kr = 0 s-1
   in chr
78. pNDC80:pTTKa_dephosalt: pNDC80_pTTKa => pNDC80_TTKa
   rate = ((Kf * pNDC80_pTTKa) - (Kr * pNDC80_TTKa))
   with Kf = kppKT s-1, Kr = 0 s-1
   in chr
79. pNDC80:TTKa_phos_panCPCa: pNDC80_TTKa <=> pNDC80_pTTKa
   modifiers: CPCa, H3_CPCa, pH3_CPCa, SGO1_CPCa, pH2A_SGO1_CPCa
   rate = ((Vmax * pNDC80_TTKa) / (Km + pNDC80_TTKa))
   with Km = KmCPCsub uM, Vmax = (kcatCPCsub * (CPCa + H3_CPCa + pH3_CPCa + SGO1_CPCa + pH2A_SGO1_CPCa)) uM.s-1
   in chr
80. pNDC80:TTKa_phos_PLK1a: pNDC80_TTKa <=> pNDC80_pTTKa
   modifier: PLK1a
   rate = ((Vmax * pNDC80_TTKa) / (Km + pNDC80_TTKa))
   with Km = KmPLK1 uM, Vmax = (kcatPLK1 * PLK1a) uM.s-1
   in chr
81. pNDC80:TTKi_phos_panCPCa: pNDC80_TTKi <=> pNDC80_pTTKi
   modifiers: CPCa, H3_CPCa, pH3_CPCa, SGO1_CPCa, pH2A_SGO1_CPCa
   rate = ((Vmax * pNDC80_TTKi) / (Km + pNDC80_TTKi))
   with Km = KmCPCsub uM, Vmax = (kcatCPCsub * (CPCa + H3_CPCa + pH3_CPCa + SGO1_CPCa + pH2A_SGO1_CPCa)) uM.s-1
   in chr
82. pNDC80:TTKi_phos_PLK1a: pNDC80_TTKi <=> pNDC80_pTTKi
   modifier: PLK1a
   rate = ((Vmax * pNDC80_TTKi) / (Km + pNDC80_TTKi))
   with Km = KmPLK1 uM, Vmax = (kcatPLK1 * PLK1a) uM.s-1
   in chr
83. NDC80:TTKa_phos_panCPCa: NDC80_TTKa => pNDC80_TTKa
   modifiers: CPCa, H3_CPCa, pH3_CPCa, SGO1_CPCa, pH2A_SGO1_CPCa
   rate = ((Vmax * NDC80_TTKa) / (Km + NDC80_TTKa))
   with Km = KmCPCsub uM, Vmax = (kcatCPCsub * (CPCa + H3_CPCa + pH3_CPCa + SGO1_CPCa + pH2A_SGO1_CPCa)) uM.s-1
   in chr
84. H3S10rep_phos_panCPCa: H3S10rep <=> pH3S10rep
   modifiers: CPCa, H3_CPCa, pH3_CPCa, SGO1_CPCa, pH2A_SGO1_CPCa
   rate = ((Vmax * H3S10rep) / (Km + H3S10rep))
   with Km = KmCPCsub uM, Vmax = (kcatCPCsub * (CPCa + H3_CPCa + pH3_CPCa + SGO1_CPCa + pH2A_SGO1_CPCa)) uM.s-1
   in chr
85. pH3S10rep_dephos: pH3S10rep => H3S10rep
   rate = ((Kf * pH3S10rep) - (Kr * H3S10rep))
   with Kf = kpp s-1, Kr = 0 s-1
   in chr
86. pKNL1:bub1a_unbinding: pKNL1_bub1a => pKNL1
   rate = ((Kf * pKNL1_bub1a) - (Kr * pKNL1))
   with Kf = (kbind * Kd) s-1, Kr = 0 s-1, Kd = 0.2 uM
   in chr
87. H2A_phos_BUB1a:pknl1: H2A <=> pH2A
   modifiers: I, BUB1a_pknl1
   rate = ((Vmax * H2A) / (Km_app + H2A))
   with Km_app = (KmH2AH3 * (1.0 + (I / KiacH2A))) uM, Vmax = (kcatH2AH3 * BUB1a_pknl1) uM.s-1
   in chr

Parameters
kpp = (kpp_ref * (0.5 + ((SGO1 + pH2A_SGO1 + pH2A_SGO1_CPCi + pH2A_SGO1_CPCa + SGO1_CPCi + SGO1_CPCa) / (SGO1 + pH2A_SGO1 + pH2A_SGO1_CPCi + pH2A_SGO1_CPCa + SGO1_CPCi + SGO1_CPCa + SGO1_ic)))) s-1; HASPIN_ic = (((HASPIN_copiespc * chrN_scaling) / avogadrosnumber) * (mol2umol / (has_vol * cum2liter))) uM; Dimmob = 0 um2.s-1; Dcyt = 1 um2.s-1; PLK1_ic = (((PLK1_copiespc * chrN_scaling) / avogadrosnumber) * (mol2umol / (cyt_vol * cum2liter))) uM; PLK1a_frac = 0.1; kcatCPC = 0.0205 s-1; KmCPC = 82.41 uM; kin_y1 = ((chrH * 0.5) - (kinH * 0.5)) um; chrH = 3.4 um; chrW = 1.3 um; kinH = 0.3 um
kinW = 0.075 um; Histone_ic = (max_nucleosome * 2.0 * nucleosome_acces * condensation_state) uM; kin_y2 = ((chrH * 0.5) + (kinH * 0.5)) um; L_kin_x2 = (x_mid - (KK_disSim / 2.0)) um; x_mid = (chrW / 2.0) um; KK_disRef = 0.575 um; R_kin_x1 = (x_mid + (KK_disSim / 2.0)) um; L_kin_x1 = (x_mid - (KK_disSim / 2.0) - kinW) um; R_kin_x2 = (x_mid + (KK_disSim / 2.0) + kinW) um; Histone_densadj = (KK_disRef / KK_disSim); Dslow_histones = (Da * alpha * ((t + t_step) ^ (alpha - 1.0))) um2.s-1; hasW = 0.1 um
hasH = chrH um; KK_disSim = 1.15 um; kbind = 0.2 uM-1.s-1; kppKT = (kpp_ref * (0.5 + ((SGO1 + pH2A_SGO1 + pH2A_SGO1_CPCi + pH2A_SGO1_CPCa + SGO1_CPCi + SGO1_CPCa) / (SGO1 + pH2A_SGO1 + pH2A_SGO1_CPCi + pH2A_SGO1_CPCa + SGO1_CPCi + SGO1_CPCa + SGO1_ic)))) s-1; KNL1_ic = ((KNL1_copiespc / avogadrosnumber) * (mol2umol / (chr_number * kin_vol * cum2liter))) uM; SGO1_ic = (((SGO1_copiespc * chrN_scaling) / avogadrosnumber) * (mol2umol / (cyt_vol * cum2liter))) uM; KdpH3 = 0.09 uM; CPC_ic = (((CPC_copiespc * chrN_scaling) / avogadrosnumber) * (mol2umol / (cyt_vol * cum2liter))) uM; kcisCPC = 1.07e-07 s-1; PLK1i_frac = (1.0 - PLK1a_frac); TTK_ic = (((TTK_copiespc * chrN_scaling) / avogadrosnumber) * (mol2umol / (cyt_vol * cum2liter))) uM; NDC80_ic = ((NDC80_copiespc / avogadrosnumber) * (mol2umol / (chr_number * kin_vol * cum2liter))) uM
KdNDC80TTK = 8.7 uM; phiNdc80 = 0.1; KdNDC80pTTK = 0.21 uM; kcisTTK = 5e-05 s-1; kcatTTK = 1.5833 s-1; KmTTK = 54 uM; TTKa_frac = 0.1; TTKi_frac = (1.0 - TTKa_frac); KdSgo1 = 0.0528 uM; chr_number = 46; vcell_depth = 1 um; kcatPLK1 = 12 s-1
KmPLK1 = 79 uM; BUB1_ic = (((BUB1_copiespc * chrN_scaling) / avogadrosnumber) * (mol2umol / (cyt_vol * cum2liter))) uM; KdpH2ASgo1 = 0.1 uM; KdH3 = 0.38 uM; t_step = 10 s; alpha = 0.5; Da = 0.001 um2; KiacH2A = (((KmH2AH3 * kbind) - kcatH2AH3) / kbind) uM; kcatH2AH3 = 1.71 s-1; I_arms = 0.6; I_cent = 0.1; Havail_arms = (1.0 - I_arms)
Havail_cent = (1.0 - I_cent); chr_vol = (3.1416 * ((chrW / 4.0) ^ 2.0) * chrH) um3; voxelL = 0.5 um; avogadrosnumber = 6.02214e+23 mol-1; mol2umol = 1e+06; cum2liter = 1e-15; CPC_copiespc = 399013; NDC80_copiespc = 292919; kinL = voxelL um; kin_vol = (kinH * (kinW * 2.0) * kinL) um3; KNL1_copiespc = 146459; BUB1_copiespc = 325994
SGO1_copiespc = 476121; TTK_copiespc = 149153; HASPIN_copiespc = 105676; hasL = voxelL um; has_vol = (hasH * hasW * hasL) um3; PLK1_copiespc = 1.30507e+06; max_nucleosome = 400 uM; nucleosome_acces = 0.15; L_has_x3 = (x_mid - (hasW / 2.0)) um; R_has_x4 = (x_mid + (hasW / 2.0)) um; kcatH3 = 0.467 s-1; condensation_state = 1
chrN_scaling = 0.00966955; cyt_vol = ((chrW * voxelL * chrH) - chr_vol) um3; CPCi_frac = (1.0 - CPCa_frac); kcatCPCsub = 0.7 s-1; KmCPCsub = 22.12 uM; kppCPC = 0.00063 s-1; kcatTTKsub = 0.0342 s-1; kmTTKsub = 19.2 uM; CPCa_frac = 0.6; Dslow_kt = (Da_kt * alpha_kt * ((t + t_step) ^ (alpha_kt - 1.0))) um2.s-1; alpha_kt = 0.5; Da_kt = 0.001 um2
KmH2AH3 = 10.4 uM; kpp_ref = 0.01 s-1; delT = 17.1 s; KT_distance_move = ((KK_disSim - KK_disRef) / 2.0) um; max_vel = (KT_distance_move / delT); t_transition = 100 s; scale_y = 0.3; sigma_x = KT_distance_move; sigma_y = (kinH / 2.0); norm_X = exp(( - ((L_kin_x2_relaxed - x_mid) ^ 2.0) / (2.0 * (sigma_x ^ 2.0)))); g0 = 0; y_mid = (chrH / 2.0)
L_kin_x2_relaxed = (x_mid - (KK_disRef / 2.0)); R_kin_x1_relaxed = (x_mid + (KK_disRef / 2.0)); x_velocity = (((((x - x_mid) / delT) * exp(( - ((x - x_mid) ^ 2.0) / (2.0 * (sigma_x ^ 2.0)))) / norm_X * exp(( - ((y - y_mid) ^ 2.0) / (2.0 * (sigma_y ^ 2.0)))) * ((x >= L_kin_x2_relaxed) && (x <= R_kin_x1_relaxed))) + ( - max_vel * exp(( - ((y - y_mid) ^ 2.0) / (2.0 * (sigma_y ^ 2.0)))) * (x < L_kin_x2_relaxed)) + (max_vel * exp(( - ((y - y_mid) ^ 2.0) / (2.0 * (sigma_y ^ 2.0)))) * (x > R_kin_x1_relaxed))) * (t <= delT)); y_velocity = (( - (y - y_mid) / delT * scale_y * exp(( - ((y - y_mid) ^ 2.0) / (2.0 * (sigma_y ^ 2.0))))) * (t <= delT))